Pathway figure: ECM remodeling facilitates the formation of immunosuppressive TME
Paper: Extracellular matrix dynamics in tumor immunoregulation: from tumor microenvironment to immunotherapy. Qin Hu, et al. J Hematol Oncol. 2025;18(NA). PMC12178005, F3
Candidate Homo sapiens genes, from OCR of the figure and alias matching: DDR2, SPARC, MT-CO2, CXCL12, CXCR4, DDR1, CCR7, TLR4

Caption: ECM remodeling facilitates the formation of immunosuppressive TME. Tenascin-C (TNC) and SPARC are both intricate proteins in the matrix associated with dysregulated tumor immunity and tumor metastasis. In breast cancer, TNC, inducing CXCL12 through TLR4, not only promoted the activation of M2-polarised macrophages, but also inhibited the infiltration of CD8 + T cells into tumor cell islet. Higher SPARC mRNA levels correlated with the expression of macrophage-related pro-tumor genes in colorectal cancer (CRC), indicating the central role of M2-like macrophages in SPARC-driven matrix remodeling. Additionally, expressed SPARC in breast cancer cells were found to induce EMT and formation of MDSCs hindering the proliferation of CD4+T cells and CD8+T cells. Additionally, collagen in the ECM, primarily produced by CAFs, can influence cancer cell proliferation by activating the DDR signaling pathway
